EC 5.4.99.19: 16S rRNA pseudouridine(516) synthase

Other names: 16S RNA pseudouridine(516) synthase; 16S RNA pseudouridine 516 synthase; 16S RNA Psi(516) synthase
Class: Isomerases (EC 5.-.-.-) > Intramolecular transferases (EC 5.4.-.-) > Transferring other groups (EC 5.4.99.-)
Reaction catalysed:
- uridine(516) in 16S rRNA = pseudouridine(516) in 16S rRNA
Rhea reactions: uridine(516) in 16S rRNA = pseudouridine(516) in 16S rRNA (RHEA:38867)
Comments:
- The enzyme is specific for uridine(516) in 16S rRNA.
- In vitro, the enzyme does not modify free 16S rRNA.
- The preferred substrate is a 5'-terminal fragment of 16S rRNA complexed with 30S ribosomal proteins.

Swiss-Prot proteins (13 in 13 organisms):
- Escherichia coli (strain K12): rsuA (P0AA43)
- Escherichia coli O157:H7: rsuA (P0AA45)
- Escherichia coli O6:H1 (strain CFT073 / ATCC 700928 / UPEC): rsuA (P0AA44)
- Haemophilus influenzae (strain ATCC 51907 / DSM 11121 / KW20 / Rd): rsuA (P45124)
- Pasteurella multocida (strain Pm70): rsuA (Q9CPN4)
- Pseudomonas aeruginosa (strain ATCC 15692 / DSM 22644 / CIP 104116 / JCM 14847 / LMG 12228 / 1C / PRS 101 / PAO1): rsuA (Q9I5J6)
- Salmonella typhi: rsuA (P65841)
- Salmonella typhimurium (strain LT2 / SGSC1412 / ATCC 700720): rsuA (P65840)
- Shigella flexneri: rsuA (P0AA46)
- Vibrio cholerae serotype O1 (strain ATCC 39315 / El Tor Inaba N16961): rsuA (Q9KRK5)
- Vibrio parahaemolyticus serotype O3:K6 (strain RIMD 2210633): rsuA (Q87QD4)
- Vibrio vulnificus (strain CMCP6): rsuA (Q8D8X2)
- Yersinia pestis: rsuA (Q8ZGM2)
